Drug group: Icotrokinra
KEGG drug group DG03342

Members:
D13108  Icotrokinra (USAN/INN)
D13093  Icotrokinra hydrochloride (JAN/USAN)  <US>
